FBP2 (Homo sapiens): relations recorded in Recon X
Pathway Commons derived these pairs by rule from the database's reactions. Any PMIDs belong to those reactions, and may not test the pair.

FBP2 catalyses a step that follows the step catalysed by ALDH5A1 [PMID 4276999, 9678974, 11945275]; ALDOB [PMID 2469152, 6765112, 9678974, 12626877]; ALDOC [PMID 4982047, 6765112, 9678974, 12626877]; KIAA0319 [PMID 4276999, 9678974, 11945275].
FBP2 catalyses a step that precedes the step catalysed by ALDH5A1 [PMID 4276999, 9678974, 11945275]; GFPT1 [PMID 1460020, 9382095, 9678974, 10198162, 11842094, 21310273]; GFPT2 [PMID 1460020, 9382095, 9678974, 10198162, 11842094, 21310273]; GPI [PMID 819039, 2241164, 7989588, 8530082, 9382095, 9678974 and 3 more]; KIAA0319 [PMID 4276999, 9678974, 11945275]; MPI [PMID 3080572, 8307007, 9382095, 9525984, 9585601, 9678974 and 3 more]; PFKFB1 [PMID 2837207, 3052289, 7574501, 9382095, 9464277, 9678974 and 3 more]; PFKFB2 [PMID 2837207, 3052289, 7574501, 9382095, 9464277, 9678974 and 3 more]; PFKFB3 [PMID 2837207, 3052289, 7574501, 9382095, 9464277, 9678974 and 3 more]; PFKFB4 [PMID 2837207, 3052289, 7574501, 8830046, 9382095, 9464277 and 3 more]; PFKL; PFKM; PFKP; TALDO1 [PMID 9382095, 9678974, 11283793, 15877206, 18331807, 18987987 and 2 more]; TKT [PMID 9678974]; TKTL2 [PMID 9678974].
FBP2 controls consumption of beta-D-fructofuranose 2,6-bisphosphate(4-); keto-D-fructose 1,6-bisphosphate [PMID 9678974].
FBP2 controls production of D-fructose 6-phosphate(2-) [PMID 9678974].